MNXR197248: aldos-2-ulose dehydratase

Reaction: ascopyrone M (MNXM1364726) = microthecin (MNXM2837)
Mass and charge balanced.
Compounds:
- ascopyrone M (MNXM1364726; chebi:50070), C6H8O4, charge 0, SMILES O=C1CO[C@H](CO)C=C1O
- microthecin (MNXM2837; chebi:51835), C6H8O4, charge 0, SMILES O=C1C=CCOC1(O)CO
EC numbers: 4.2.1.110 (aldos-2-ulose dehydratase)

The same reaction in each source database:
- KEGG R09695: 1,5-Anhydro-4-deoxy-D-glycero-hex-3-en-2-ulose <=> 2-Hydroxy-2-(hydroxymethyl)-2H-pyran-3(6H)-one
- MetaCyc RXN-8986: ascopyrone M => microthecin
- Rhea 13745: ascopyrone M = microthecin
